sophorolipid biosynthesis (MetaCyc pathway; reactions matched in BKMS-react)

-  (EC 2.4.1): UDP-alpha-D-glucose + hydroxylated fatty acid = beta-D-glucosyloxyfatty acid + UDP + H+
   note: natural substrates
   ids: MetaCyc RXN-13885
-  (EC 2.4.1): UDP-alpha-D-glucose + beta-D-glucosyloxyfatty acid = sophorosyloxyfatty acid + UDP + H+
   note: natural substrates
   ids: MetaCyc RXN-13886
-  (EC 2.3.1): sophorosyloxyfatty acid + acetyl-CoA = sophorosyloxyfatty acid  O(6'')-acetate + coenzyme A
   note: natural substrates
   ids: MetaCyc RXN-13887
-  (EC 2.3.1): sophorosyloxyfatty acid  O(6'')-acetate + acetyl-CoA = sophorosyloxyfatty acid 6,6''-diacetate + coenzyme A
   note: natural substrates
   ids: MetaCyc RXN-13888
- long-chain fatty acid omega-monooxygenase (EC 1.14.14.80) [Homo sapiens CYP2U1, CYP4A11, CYP4A22, CYP4F11, CYP4V2; Mus musculus Cyp2u1, Cyp4a10, Cyp4v2; Arabidopsis thaliana CYP704B1, CYP86A1]: long-chain fatty acid + dioxygen + reduced [NADPH-hemoprotein reductase] = omega-hydroxy long-chain fatty acid + oxidized [NADPH-hemoprotein reductase] + H2O
   note: natural substrates, generic, protein
   ids: MetaCyc RXN-16394
Gene names in square brackets are Swiss-Prot proteins with that EC number.